CMP-3-deoxy-D-manno-octulosonate biosynthesis in Acinetobacter baylyi (strain ATCC 33305 / BD413 / ADP1)

Class: Nucleotide-sugar biosynthesis

Sub-pathway: CMP-3-deoxy-D-manno-octulosonate from 3-deoxy-D-manno-octulosonate and CTP
Step 1 of 1: 3-deoxy-manno-octulosonate cytidylyltransferase, gene kdsB (ACIAD2362), UniProt Q6F9X2, EC 2.7.7.38
  3-deoxy-alpha-D-manno-oct-2-ulosonate + CTP = CMP-3-deoxy-beta-D-manno-octulosonate + diphosphate [RHEA:23448]
  Location: Cytoplasm
  Function: Activates KDO (a required 8-carbon sugar) for incorporation into bacterial lipopolysaccharide in Gram-negative bacteria.
  Evidence for the pathway: by sequence model
